# EZH1
Organism: Homo sapiens
Identifier: Q92800
Protein name: Histone-lysine N-methyltransferase EZH1

Regulation collected from pathway and interaction resources:
- Signalling regulators without a cited paper, each activates EZH1: VRK3 [PhosphoNetworks, Wang]
- Binding partners, no direction known: EED [BioGRID, HINT, HPRD, HuRI, IntAct, Lit-BM-17; PMID 9566901, 33514705, 33961781, 36351927, 9584197, 20211142, 19026780, 19026781, 27705803]

Intercellular roles and location: intracellular, receptor